Class: enzyme

Ligands:
tectorigenin (activator, activation; hamster; PMID 28053960)

Target: catalase
Family: Oxidoreductases
Genes: human CAT; mouse Cat; rat Cat